EEB1 (SGD:S000006016)
Organism: Saccharomyces cerevisiae S288C
Type: Gene Ontology causal activity model

Annotated activities:
- EEB1 has alcohol O-acetyltransferase activity [direct assay: PMID 16361250]
- EEB1 acts in medium-chain fatty acid biosynthetic process [direct assay: PMID 16361250]
- EEB1 acts in medium-chain fatty acid catabolic process [mutant phenotype: PMID 16361250]
- EEB1 has short-chain carboxylesterase activity [direct assay: PMID 16361250]
Other statements:
- EEB1 has no recorded location [no data found: GO_REF:0000015]